adenine phosphoribosyltransferase
Rhea reaction RHEA:16609 (part 3 of 3)

Enzyme classification: EC 2.4.2.7, adenine phosphoribosyltransferase
Equation: AMP + diphosphate = 5-phospho-alpha-D-ribose 1-diphosphate + adenine
Left side:
- AMP [adenosine 5'-monophosphate(2−)]: CHEBI:456215; formula C10H12N5O7P, charge -2; SMILES Nc1ncnc2c1ncn2[C@@H]1O[C@H](COP(=O)([O-])[O-])[C@@H](O)[C@H]1O
- diphosphate [diphosphate(3−)]: CHEBI:33019; formula HO7P2, charge -3; SMILES O=P([O-])([O-])OP(=O)([O-])O
Right side:
- 5-phospho-alpha-D-ribose 1-diphosphate [5-O-phosphonato-α-D-ribofuranosyl diphosphate(5−)]: CHEBI:58017; formula C5H8O14P3, charge -5; SMILES O=P([O-])([O-])OC[C@H]1O[C@H](OP(=O)([O-])OP(=O)([O-])[O-])[C@H](O)[C@@H]1O
- adenine: CHEBI:16708; formula C5H5N5, charge 0; SMILES Nc1ncnc2[nH]cnc12
Reaction SMILES (left to right): NC1=NC=NC2=C1N=CN2[C@@H]1O[C@H](COP(=O)([O-])[O-])[C@@H](O)[C@H]1O.O=P([O-])([O-])OP(=O)([O-])O>>O=P([O-])([O-])OC[C@H]1O[C@H](OP(=O)([O-])OP(=O)([O-])[O-])[C@H](O)[C@@H]1O.NC1=C2N=CNC2=NC=N1
Status: approved, chemically balanced.
Gene Ontology function: GO:0003999 adenine phosphoribosyltransferase activity
Cross-references: EcoCyc ADENPRIBOSYLTRAN-RXN; MetaCyc ADENPRIBOSYLTRAN-RXN; Reactome R-HSA-74213.5; KEGG R00190

- Prochlorococcus marinus (strain SARG / CCMP1375 / SS120): apt, Adenine phosphoribosyltransferase (Q7VAL5; by sequence model)
- Prochlorococcus marinus subsp. pastoris (strain CCMP1986 / NIES-2087 / MED4): apt, Adenine phosphoribosyltransferase (Q7V0X5)
- Prosthecochloris aestuarii (strain DSM 271 / SK 413): apt, Adenine phosphoribosyltransferase (B4S410; by sequence model)
- Proteus mirabilis (strain HI4320): apt, Adenine phosphoribosyltransferase (B4EU76; by sequence model)
- Pseudoalteromonas atlantica (strain T6c / ATCC BAA-1087): apt, Adenine phosphoribosyltransferase (Q15RT2; by sequence model)
- Pseudoalteromonas translucida (strain TAC 125): apt, Adenine phosphoribosyltransferase (Q3IKN5; by sequence model)
- Pseudomonas aeruginosa (strain ATCC 15692 / DSM 22644 / CIP 104116 / JCM 14847 / LMG 12228 / 1C / PRS 101 / PAO1): apt, Adenine phosphoribosyltransferase (Q04633; by sequence model)
- Pseudomonas aeruginosa (strain LESB58): apt, Adenine phosphoribosyltransferase (B7UVH9; by sequence model)
- Pseudomonas aeruginosa (strain UCBPP-PA14): apt, Adenine phosphoribosyltransferase (Q02K26; by sequence model)
- Pseudomonas entomophila (strain DSM 28517 / CCUG 61470 / CECT 7985 / L48): apt, Adenine phosphoribosyltransferase (Q1ICH9; by sequence model)
- Pseudomonas fluorescens (strain ATCC BAA-477 / NRRL B-23932 / Pf-5): apt, Adenine phosphoribosyltransferase (Q4KFF5; by sequence model)
- Pseudomonas fluorescens (strain Pf0-1): apt, Adenine phosphoribosyltransferase (Q3KFA3; by sequence model)
- Pseudomonas fluorescens (strain SBW25): apt, Adenine phosphoribosyltransferase (C3K148; by sequence model)
- Pseudomonas paraeruginosa (strain DSM 24068 / PA7) (Pseudomonas aeruginosa (strain PA7)): apt, Adenine phosphoribosyltransferase (A6V7V8; by sequence model)
- Pseudomonas putida (strain ATCC 47054 / DSM 6125 / CFBP 8728 / NCIMB 11950 / KT2440): apt, Adenine phosphoribosyltransferase (Q88F33; by sequence model)
- Pseudomonas putida (strain ATCC 700007 / DSM 6899 / JCM 31910 / BCRC 17059 / LMG 24140 / F1): apt, Adenine phosphoribosyltransferase (A5W0U8; by sequence model)
- Pseudomonas putida (strain GB-1): apt, Adenine phosphoribosyltransferase (B0KPW6; by sequence model)
- Pseudomonas putida (strain W619): apt, Adenine phosphoribosyltransferase (B1JBZ0; by sequence model)
- Pseudomonas savastanoi pv. phaseolicola (strain 1448A / Race 6) (Pseudomonas syringae pv. phaseolicola (strain 1448A / Race 6)): apt, Adenine phosphoribosyltransferase (Q48GH3; by sequence model)
- Pseudomonas syringae pv. syringae (strain B728a): apt, Adenine phosphoribosyltransferase (Q4ZQW4; by sequence model)
- Pseudomonas syringae pv. tomato (strain ATCC BAA-871 / DC3000): apt, Adenine phosphoribosyltransferase (Q884U6; by sequence model)
- Pseudothermotoga lettingae (strain ATCC BAA-301 / DSM 14385 / NBRC 107922 / TMO) (Thermotoga lettingae): apt, Adenine phosphoribosyltransferase (A8F7S9; by sequence model)
- Psychromonas ingrahamii (strain DSM 17664 / CCUG 51855 / 37): apt, Adenine phosphoribosyltransferase (A1SX04; by sequence model)
- Ralstonia nicotianae (strain ATCC BAA-1114 / GMI1000) (Ralstonia solanacearum): apt, Adenine phosphoribosyltransferase (Q8Y2B9; by sequence model)
- Rattus norvegicus (Rat): Aprt, Adenine phosphoribosyltransferase (P36972; by similarity)
- Renibacterium salmoninarum (strain ATCC 33209 / DSM 20767 / JCM 11484 / NBRC 15589 / NCIMB 2235): apt, Adenine phosphoribosyltransferase (A9WQH7; by sequence model)
- Rhizobium etli (strain ATCC 51251 / DSM 11541 / JCM 21823 / NBRC 15573 / CFN 42): apt1, Adenine phosphoribosyltransferase 1 (Q2K5T4; by sequence model); apt2, Adenine phosphoribosyltransferase 2 (Q8KKS1; by sequence model)
- Rhizobium johnstonii (strain DSM 114642 / LMG 32736 / 3841) (Rhizobium leguminosarum bv. viciae): apt, Adenine phosphoribosyltransferase (Q1MDK6; by sequence model)
- Rhizobium leguminosarum bv. trifolii (strain WSM2304): apt, Adenine phosphoribosyltransferase (B5ZY62; by sequence model)
- Rhizobium meliloti (strain 1021) (Ensifer meliloti) (Sinorhizobium meliloti): apt, Adenine phosphoribosyltransferase (Q92N62; by sequence model)
- Rhodococcus jostii (strain RHA1): apt, Adenine phosphoribosyltransferase (Q0S1C1; by sequence model)
- Rhodococcus opacus (strain B4): apt, Adenine phosphoribosyltransferase (C1B4D6; by sequence model)
- Rhodopirellula baltica (strain DSM 10527 / NCIMB 13988 / SH1): apt, Adenine phosphoribosyltransferase (Q7UR74; by sequence model)
- Rhodopseudomonas palustris (strain ATCC BAA-98 / CGA009): apt, Adenine phosphoribosyltransferase (Q6N1B4; by sequence model)
- Rhodopseudomonas palustris (strain BisB18): apt, Adenine phosphoribosyltransferase (Q20Y76; by sequence model)
- Rhodopseudomonas palustris (strain BisB5): apt, Adenine phosphoribosyltransferase (Q130R0; by sequence model)
- Rhodopseudomonas palustris (strain HaA2): apt, Adenine phosphoribosyltransferase (Q2IS06; by sequence model)
- Rhodopseudomonas palustris (strain TIE-1): apt, Adenine phosphoribosyltransferase (B3QA01; by sequence model)
- Rhodospirillum centenum (strain ATCC 51521 / SW): apt, Adenine phosphoribosyltransferase (B6IT90; by sequence model)
- Rhodospirillum rubrum (strain ATCC 11170 / ATH 1.1.1 / DSM 467 / LMG 4362 / NCIMB 8255 / S1): apt, Adenine phosphoribosyltransferase (Q2RWT4; by sequence model)
- Rippkaea orientalis (strain PCC 8801 / RF-1) (Cyanothece sp. (strain PCC 8801)): apt, Adenine phosphoribosyltransferase (B7JVC2; by sequence model)
- Roseiflexus castenholzii (strain DSM 13941 / HLO8): apt, Adenine phosphoribosyltransferase (A7NG77; by sequence model)
- Roseiflexus sp. (strain RS-1): apt, Adenine phosphoribosyltransferase (A5URA4; by sequence model)
- Roseobacter denitrificans (strain ATCC 33942 / OCh 114) (Erythrobacter sp. (strain OCh 114)) (Roseobacter denitrificans): apt, Adenine phosphoribosyltransferase (Q167V0; by sequence model)
- Rubrobacter xylanophilus (strain DSM 9941 / JCM 11954 / NBRC 16129 / PRD-1): apt, Adenine phosphoribosyltransferase (Q1AW34; by sequence model)
- Ruegeria pomeroyi (strain ATCC 700808 / DSM 15171 / DSS-3) (Silicibacter pomeroyi): apt, Adenine phosphoribosyltransferase (Q5LNY7; by sequence model)
- Ruegeria sp. (strain TM1040) (Silicibacter sp.): apt, Adenine phosphoribosyltransferase (Q1GE59; by sequence model)
- Ruminiclostridium cellulolyticum (strain ATCC 35319 / DSM 5812 / JCM 6584 / H10) (Clostridium cellulolyticum): apt, Adenine phosphoribosyltransferase (B8I3F7; by sequence model)
- Saccharopolyspora erythraea (strain ATCC 11635 / DSM 40517 / JCM 4748 / NBRC 13426 / NCIMB 8594 / NRRL 2338): apt, Adenine phosphoribosyltransferase (A4FBB2; by sequence model)
- Salinispora arenicola (strain CNS-205): apt, Adenine phosphoribosyltransferase (A8LXX3; by sequence model)
- Salinispora tropica (strain ATCC BAA-916 / DSM 44818 / JCM 13857 / NBRC 105044 / CNB-440): apt, Adenine phosphoribosyltransferase (A4X5X7; by sequence model)
- Salmonella agona (strain SL483): apt, Adenine phosphoribosyltransferase (B5EXM5; by sequence model)
- Salmonella arizonae (strain ATCC BAA-731 / CDC346-86 / RSK2980): apt, Adenine phosphoribosyltransferase (A9MLY9; by sequence model)
- Salmonella choleraesuis (strain SC-B67): apt, Adenine phosphoribosyltransferase (Q57S81; by sequence model)
- Salmonella dublin (strain CT_02021853): apt, Adenine phosphoribosyltransferase (B5FKY7; by sequence model)
- Salmonella enteritidis PT4 (strain P125109): apt, Adenine phosphoribosyltransferase (B5QU72; by sequence model)
- Salmonella gallinarum (strain 287/91 / NCTC 13346): apt, Adenine phosphoribosyltransferase (B5R607; by sequence model)
- Salmonella heidelberg (strain SL476): apt, Adenine phosphoribosyltransferase (B4T9H6; by sequence model)
- Salmonella newport (strain SL254): apt, Adenine phosphoribosyltransferase (B4SWX6; by sequence model)
- Salmonella paratyphi A (strain AKU_12601): apt, Adenine phosphoribosyltransferase (B5BD49; by sequence model)
- Salmonella paratyphi A (strain ATCC 9150 / SARB42): apt, Adenine phosphoribosyltransferase (Q5PFK3; by sequence model)
- Salmonella paratyphi B (strain ATCC BAA-1250 / SPB7): apt, Adenine phosphoribosyltransferase (A9MW92; by sequence model)
- Salmonella paratyphi C (strain RKS4594): apt, Adenine phosphoribosyltransferase (C0Q807; by sequence model)
- Salmonella schwarzengrund (strain CVM19633): apt, Adenine phosphoribosyltransferase (B4TMG1; by sequence model)
- Salmonella typhi: apt, Adenine phosphoribosyltransferase (Q8Z8T4; by sequence model)
- Salmonella typhimurium (strain LT2 / SGSC1412 / ATCC 700720): apt, Adenine phosphoribosyltransferase (Q8ZRA2; by sequence model)
- Schizosaccharomyces pombe (strain 972 / ATCC 24843) (Fission yeast): apt1, Adenine phosphoribosyltransferase (O42842)
- Serratia proteamaculans (strain 568): apt, Adenine phosphoribosyltransferase (A8GAU8; by sequence model)
- Shewanella amazonensis (strain ATCC BAA-1098 / SB2B): apt, Adenine phosphoribosyltransferase (A1S560; by sequence model)
- Shewanella baltica (strain OS155 / ATCC BAA-1091): apt, Adenine phosphoribosyltransferase (A3D5Q5; by sequence model)
- Shewanella baltica (strain OS185): apt, Adenine phosphoribosyltransferase (A6WPL2; by sequence model)
- Shewanella baltica (strain OS195): apt, Adenine phosphoribosyltransferase (A9L5S5; by sequence model)
- Shewanella baltica (strain OS223): apt, Adenine phosphoribosyltransferase (B8E700; by sequence model)
- Shewanella denitrificans (strain OS217 / ATCC BAA-1090 / DSM 15013): apt, Adenine phosphoribosyltransferase (Q12LL4; by sequence model)
- Shewanella frigidimarina (strain NCIMB 400): apt, Adenine phosphoribosyltransferase (Q080R2; by sequence model)
- Shewanella halifaxensis (strain HAW-EB4): apt, Adenine phosphoribosyltransferase (B0TNZ8; by sequence model)
- Shewanella loihica (strain ATCC BAA-1088 / PV-4): apt, Adenine phosphoribosyltransferase (A3QF54; by sequence model)
- Shewanella oneidensis (strain ATCC 700550 / JCM 31522 / CIP 106686 / LMG 19005 / NCIMB 14063 / MR-1): apt, Adenine phosphoribosyltransferase (Q8EFG1; by sequence model)
- Shewanella pealeana (strain ATCC 700345 / ANG-SQ1): apt, Adenine phosphoribosyltransferase (A8H2P5; by sequence model)
- Shewanella piezotolerans (strain WP3 / JCM 13877): apt, Adenine phosphoribosyltransferase (B8CMY5; by sequence model)
- Shewanella putrefaciens (strain CN-32 / ATCC BAA-453): apt, Adenine phosphoribosyltransferase (A4Y7U1; by sequence model)
- Shewanella sediminis (strain HAW-EB3): apt, Adenine phosphoribosyltransferase (A8FX87; by sequence model)
- Shewanella sp. (strain ANA-3): apt, Adenine phosphoribosyltransferase (A0KY07; by sequence model)
- Shewanella sp. (strain MR-4): apt, Adenine phosphoribosyltransferase (Q0HHZ1; by sequence model)
- Shewanella sp. (strain MR-7): apt, Adenine phosphoribosyltransferase (Q0HU91; by sequence model)
- Shewanella sp. (strain W3-18-1): apt, Adenine phosphoribosyltransferase (A1RIP7; by sequence model)
- Shewanella woodyi (strain ATCC 51908 / MS32): apt, Adenine phosphoribosyltransferase (B1KNJ9; by sequence model)
- Shigella boydii serotype 18 (strain CDC 3083-94 / BS512): apt, Adenine phosphoribosyltransferase (B2U4S2; by sequence model)
- Shigella boydii serotype 4 (strain Sb227): apt, Adenine phosphoribosyltransferase (Q325C7; by sequence model)
- Shigella dysenteriae serotype 1 (strain Sd197): apt, Adenine phosphoribosyltransferase (Q32J49; by sequence model)
- Shigella flexneri: apt, Adenine phosphoribosyltransferase (Q83M42; by sequence model)
- Shigella flexneri serotype 5b (strain 8401): apt, Adenine phosphoribosyltransferase (Q0T7B5; by sequence model)
- Shigella sonnei (strain Ss046): apt, Adenine phosphoribosyltransferase (Q3Z4T0; by sequence model)
- Shouchella clausii (strain KSM-K16) (Alkalihalobacillus clausii): apt, Adenine phosphoribosyltransferase (Q5WHQ1; by sequence model)
- Sinorhizobium medicae (strain WSM419) (Ensifer medicae): apt, Adenine phosphoribosyltransferase (A6UBS2; by sequence model)
- Sodalis glossinidius (strain morsitans): apt, Adenine phosphoribosyltransferase (Q2NV62; by sequence model)
- Solibacter usitatus (strain Ellin6076): apt, Adenine phosphoribosyltransferase (Q01QQ9; by sequence model)
- Solidesulfovibrio magneticus (strain ATCC 700980 / DSM 13731 / RS-1) (Desulfovibrio magneticus): apt, Adenine phosphoribosyltransferase (C4XU70; by sequence model)
- Sorangium cellulosum (strain So ce56) (Polyangium cellulosum (strain So ce56)): apt, Adenine phosphoribosyltransferase (A9GFF3; by sequence model)
- Sphingopyxis alaskensis (strain DSM 13593 / LMG 18877 / RB2256) (Sphingomonas alaskensis): apt, Adenine phosphoribosyltransferase (Q1GTG6; by sequence model)
- Staphylococcus aureus: apt, Adenine phosphoribosyltransferase (P68780; by sequence model)
- Staphylococcus aureus (strain COL): apt, Adenine phosphoribosyltransferase (Q5HFC8; by sequence model)
- Staphylococcus aureus (strain JH1): apt, Adenine phosphoribosyltransferase (A6U2A3; by sequence model)
- Staphylococcus aureus (strain JH9): apt, Adenine phosphoribosyltransferase (A5ITF9; by sequence model)
- Staphylococcus aureus (strain MRSA252): apt, Adenine phosphoribosyltransferase (Q6GG69; by sequence model)
- Staphylococcus aureus (strain MSSA476): apt, Adenine phosphoribosyltransferase (Q6G8T4; by sequence model)
- Staphylococcus aureus (strain MW2): apt, Adenine phosphoribosyltransferase (P68781; by sequence model)
- Staphylococcus aureus (strain Mu3 / ATCC 700698): apt, Adenine phosphoribosyltransferase (A7X350; by sequence model)
- Staphylococcus aureus (strain Mu50 / ATCC 700699): apt, Adenine phosphoribosyltransferase (P68778; by sequence model)
- Staphylococcus aureus (strain N315): apt, Adenine phosphoribosyltransferase (P68779; by sequence model)
- Staphylococcus aureus (strain NCTC 8325 / PS 47): apt, Adenine phosphoribosyltransferase (Q2FXU0; by sequence model)
- Staphylococcus aureus (strain Newman): apt, Adenine phosphoribosyltransferase (A6QHH7; by sequence model)
- Staphylococcus aureus (strain USA300 / TCH1516): apt, Adenine phosphoribosyltransferase (A8Z2G2; by sequence model)
- Staphylococcus aureus (strain USA300): apt, Adenine phosphoribosyltransferase (Q2FG92; by sequence model)
- Staphylococcus aureus (strain bovine RF122 / ET3-1): apt, Adenine phosphoribosyltransferase (Q2YT95; by sequence model)
- Staphylococcus carnosus (strain TM300): apt, Adenine phosphoribosyltransferase (B9DNG3; by sequence model)
- Staphylococcus epidermidis (strain ATCC 12228 / FDA PCI 1200): apt, Adenine phosphoribosyltransferase (Q8CS95; by sequence model)
- Staphylococcus epidermidis (strain ATCC 35984 / DSM 28319 / BCRC 17069 / CCUG 31568 / BM 3577 / RP62A): apt, Adenine phosphoribosyltransferase (Q5HNR6; by sequence model)
- Staphylococcus haemolyticus (strain JCSC1435): apt, Adenine phosphoribosyltransferase (Q4L6Y0; by sequence model)
- Staphylococcus saprophyticus subsp. saprophyticus (strain ATCC 15305 / DSM 20229 / NCIMB 8711 / NCTC 7292 / S-41): apt, Adenine phosphoribosyltransferase (Q49Y73; by sequence model)
- Stochomys longicaudatus (Target rat): APRT, Adenine phosphoribosyltransferase (P47958; by similarity)
- Streptococcus agalactiae serotype III (strain NEM316): apt, Adenine phosphoribosyltransferase (Q8E4W5; by sequence model)
- Streptococcus agalactiae serotype Ia (strain ATCC 27591 / A909 / CDC SS700): apt, Adenine phosphoribosyltransferase (Q3K0P8; by sequence model)
- Streptococcus agalactiae serotype V (strain ATCC BAA-611 / 2603 V/R): apt, Adenine phosphoribosyltransferase (Q8DZA4; by sequence model)
- Streptococcus equi subsp. equi (strain 4047): apt, Adenine phosphoribosyltransferase (C0MAM5; by sequence model)
- Streptococcus equi subsp. zooepidemicus (strain H70): apt, Adenine phosphoribosyltransferase (C0MDK3; by sequence model)
- Streptococcus equi subsp. zooepidemicus (strain MGCS10565): apt, Adenine phosphoribosyltransferase (B4U3L7; by sequence model)
- Streptococcus gordonii (strain Challis / ATCC 35105 / BCRC 15272 / CH1 / DL1 / V288): apt, Adenine phosphoribosyltransferase (A8AWY0; by sequence model)
- Streptococcus mutans serotype c (strain ATCC 700610 / UA159): apt, Adenine phosphoribosyltransferase (Q8DT95; by sequence model)
- Streptococcus pneumoniae (strain 70585): apt, Adenine phosphoribosyltransferase (C1C8G8; by sequence model)
- Streptococcus pneumoniae (strain ATCC 700669 / Spain 23F-1): apt, Adenine phosphoribosyltransferase (B8ZLT9; by sequence model)
- Streptococcus pneumoniae (strain ATCC BAA-255 / R6): apt, Adenine phosphoribosyltransferase (P63545; by sequence model)
- Streptococcus pneumoniae (strain Hungary19A-6): apt, Adenine phosphoribosyltransferase (B1ICZ7; by sequence model)
- Streptococcus pneumoniae (strain P1031): apt, Adenine phosphoribosyltransferase (C1CLS6; by sequence model)
- Streptococcus pneumoniae (strain Taiwan19F-14): apt, Adenine phosphoribosyltransferase (C1CSJ8; by sequence model)
- Streptococcus pneumoniae serotype 19F (strain G54): apt, Adenine phosphoribosyltransferase (B5E6M0; by sequence model)
- Streptococcus pneumoniae serotype 2 (strain D39 / NCTC 7466): apt, Adenine phosphoribosyltransferase (Q04JH1; by sequence model)
- Streptococcus pneumoniae serotype 4 (strain ATCC BAA-334 / TIGR4): apt, Adenine phosphoribosyltransferase (P63544; by sequence model)
- Streptococcus pyogenes serotype M1: apt, Adenine phosphoribosyltransferase (P63546; by sequence model)
- Streptococcus pyogenes serotype M12 (strain MGAS2096): apt, Adenine phosphoribosyltransferase (Q1JC56; by sequence model)
- Streptococcus pyogenes serotype M12 (strain MGAS9429): apt, Adenine phosphoribosyltransferase (Q1JM38; by sequence model)
- Streptococcus pyogenes serotype M18 (strain MGAS8232): apt, Adenine phosphoribosyltransferase (P63548; by sequence model)
- Streptococcus pyogenes serotype M2 (strain MGAS10270): apt, Adenine phosphoribosyltransferase (Q1JH84; by sequence model)
- Streptococcus pyogenes serotype M28 (strain MGAS6180): apt, Adenine phosphoribosyltransferase (Q48TY5; by sequence model)
- Streptococcus pyogenes serotype M3 (strain ATCC BAA-595 / MGAS315): apt, Adenine phosphoribosyltransferase (P0CZ62; by sequence model)
- Streptococcus pyogenes serotype M3 (strain SSI-1): apt, Adenine phosphoribosyltransferase (P0CZ63; by sequence model)
- Streptococcus pyogenes serotype M4 (strain MGAS10750): apt, Adenine phosphoribosyltransferase (Q1J702; by sequence model)
- Streptococcus pyogenes serotype M49 (strain NZ131): apt, Adenine phosphoribosyltransferase (B5XL39; by sequence model)
- Streptococcus pyogenes serotype M5 (strain Manfredo): apt, Adenine phosphoribosyltransferase (A2REX9; by sequence model)
- Streptococcus pyogenes serotype M6 (strain ATCC BAA-946 / MGAS10394): apt, Adenine phosphoribosyltransferase (Q5XCH4; by sequence model)
- Streptococcus sanguinis (strain SK36): apt, Adenine phosphoribosyltransferase (A3CNR3; by sequence model)
- Streptococcus suis (strain 05ZYH33): apt, Adenine phosphoribosyltransferase (A4VVY4; by sequence model)
- Streptococcus suis (strain 98HAH33): apt, Adenine phosphoribosyltransferase (A4W292; by sequence model)
- Streptococcus thermophilus (strain ATCC BAA-250 / LMG 18311): apt, Adenine phosphoribosyltransferase (Q5M3Y6; by sequence model)
- Streptococcus thermophilus (strain ATCC BAA-491 / LMD-9): apt, Adenine phosphoribosyltransferase (Q03K92; by sequence model)
- Streptococcus thermophilus (strain CNRZ 1066): apt, Adenine phosphoribosyltransferase (Q5LZD4; by sequence model)
- Streptococcus uberis (strain ATCC BAA-854 / 0140J): apt, Adenine phosphoribosyltransferase (B9DUP2; by sequence model)
- Streptomyces avermitilis (strain ATCC 31267 / DSM 46492 / JCM 5070 / NBRC 14893 / NCIMB 12804 / NRRL 8165 / MA-4680): apt, Adenine phosphoribosyltransferase (Q827T5; by sequence model)
- Streptomyces clavuligerus: apt, Adenine phosphoribosyltransferase (Q93AJ8; by sequence model)
- Streptomyces coelicolor (strain ATCC BAA-471 / A3(2) / M145): apt, Adenine phosphoribosyltransferase (P52561; by sequence model)
- Streptomyces galbus: apt, Adenine phosphoribosyltransferase (Q8KLQ0; by sequence model)
- Stutzerimonas stutzeri (Pseudomonas stutzeri): apt, Adenine phosphoribosyltransferase (P47202; by sequence model)
- Stutzerimonas stutzeri (strain A1501) (Pseudomonas stutzeri): apt, Adenine phosphoribosyltransferase (A4VKK1; by sequence model)
- Sulfurimonas denitrificans (strain ATCC 33889 / DSM 1251) (Thiomicrospira denitrificans (strain ATCC 33889 / DSM 1251)): apt, Adenine phosphoribosyltransferase (Q30RI5; by sequence model)
- Sulfurovum sp. (strain NBC37-1): apt, Adenine phosphoribosyltransferase (A6Q809; by sequence model)
- Symbiobacterium thermophilum (strain DSM 24528 / JCM 14929 / IAM 14863 / T): apt, Adenine phosphoribosyltransferase (Q67LM3; by sequence model)
- Synechococcus sp. (strain ATCC 27144 / PCC 6301 / SAUG 1402/1) (Anacystis nidulans): apt, Adenine phosphoribosyltransferase (Q5N1I0; by sequence model)
- Synechococcus sp. (strain CC9311): apt, Adenine phosphoribosyltransferase (Q0IAT7; by sequence model)
- Synechococcus sp. (strain CC9605): apt, Adenine phosphoribosyltransferase (Q3AIK3; by sequence model)
- Synechococcus sp. (strain CC9902): apt, Adenine phosphoribosyltransferase (Q3AYP0; by sequence model)
- Synechococcus sp. (strain JA-2-3B'a(2-13)) (Cyanobacteria bacterium Yellowstone B-Prime): apt, Adenine phosphoribosyltransferase (Q2JI33; by sequence model)
- Synechococcus sp. (strain JA-3-3Ab) (Cyanobacteria bacterium Yellowstone A-Prime): apt, Adenine phosphoribosyltransferase (Q2JT47; by sequence model)
- Synechococcus sp. (strain RCC307): apt, Adenine phosphoribosyltransferase (A5GSL0; by sequence model)
- Synechococcus sp. (strain WH7803): apt, Adenine phosphoribosyltransferase (A5GLQ5; by sequence model)
- Synechocystis sp. (strain ATCC 27184 / PCC 6803 / Kazusa): apt, Adenine phosphoribosyltransferase (P73935; by sequence model)
- Syntrophotalea carbinolica (strain DSM 2380 / NBRC 103641 / GraBd1) (Pelobacter carbinolicus): apt, Adenine phosphoribosyltransferase (Q3A4N0; by sequence model)
- Thermoanaerobacter pseudethanolicus (strain ATCC 33223 / 39E) (Clostridium thermohydrosulfuricum): apt, Adenine phosphoribosyltransferase (B0K969; by sequence model)
- Thermoanaerobacter sp. (strain X514): apt, Adenine phosphoribosyltransferase (B0K0N0; by sequence model)
- Thermobifida fusca (strain YX): apt, Adenine phosphoribosyltransferase (Q47N45; by sequence model)
- Thermosipho africanus (strain TCF52B): apt, Adenine phosphoribosyltransferase (B7IEY2; by sequence model)
- Thermosipho melanesiensis (strain DSM 12029 / CIP 104789 / BI429): apt, Adenine phosphoribosyltransferase (A6LP26; by sequence model)
- Thermosynechococcus vestitus (strain NIES-2133 / IAM M-273 / BP-1): apt, Adenine phosphoribosyltransferase (Q8DGH9; by sequence model)
- Thermotoga maritima (strain ATCC 43589 / DSM 3109 / JCM 10099 / NBRC 100826 / MSB8): apt, Adenine phosphoribosyltransferase (Q9X1A4; by sequence model)
- Thermotoga neapolitana (strain ATCC 49049 / DSM 4359 / NBRC 107923 / NS-E): apt, Adenine phosphoribosyltransferase (B9K8V0; by sequence model)
- Thermotoga petrophila (strain ATCC BAA-488 / DSM 13995 / JCM 10881 / RKU-1): apt, Adenine phosphoribosyltransferase (A5IMI9; by sequence model)
- Thermotoga sp. (strain RQ2): apt, Adenine phosphoribosyltransferase (B1LBU1; by sequence model)
- Tolumonas auensis (strain DSM 9187 / NBRC 110442 / TA 4): apt, Adenine phosphoribosyltransferase (C4L8U7; by sequence model)
- Treponema denticola (strain ATCC 35405 / DSM 14222 / CIP 103919 / JCM 8153 / KCTC 15104): apt, Adenine phosphoribosyltransferase (Q73M27; by sequence model)
- Treponema pallidum (strain DSM 117211 / Nichols): apt, Adenine phosphoribosyltransferase (O84001; by sequence model)
- Treponema pallidum subsp. pallidum (strain SS14): apt, Adenine phosphoribosyltransferase (B2S4S6; by sequence model)
- Trichlorobacter lovleyi (strain ATCC BAA-1151 / DSM 17278 / SZ) (Geobacter lovleyi): apt, Adenine phosphoribosyltransferase (B3E683; by sequence model)
- Trichodesmium erythraeum (strain IMS101): apt, Adenine phosphoribosyltransferase (Q119D0; by sequence model)
- Trichormus variabilis (strain ATCC 29413 / PCC 7937) (Anabaena variabilis): apt, Adenine phosphoribosyltransferase (Q3MAA1; by sequence model)
- Triticum aestivum (Wheat): APT1, Adenine phosphoribosyltransferase 1 (Q43199)
- Ureaplasma parvum serovar 3 (strain ATCC 27815 / 27 / NCTC 11736): apt, Adenine phosphoribosyltransferase (B1AJC8; by sequence model)
- Ureaplasma parvum serovar 3 (strain ATCC 700970): apt, Adenine phosphoribosyltransferase (Q9PQ02; by sequence model)
- Vibrio atlanticus (strain LGP32) (Vibrio splendidus (strain Mel32)): apt, Adenine phosphoribosyltransferase (B7VL95; by sequence model)
- Vibrio campbellii (strain ATCC BAA-1116): apt, Adenine phosphoribosyltransferase (A7MUE7; by sequence model)
- Vibrio cholerae serotype O1 (strain ATCC 39315 / El Tor Inaba N16961): apt, Adenine phosphoribosyltransferase (Q9KT52; by sequence model)
- Vibrio cholerae serotype O1 (strain ATCC 39541 / Classical Ogawa 395 / O395): apt, Adenine phosphoribosyltransferase (A5F2N2; by sequence model)
- Vibrio cholerae serotype O1 (strain M66-2): apt, Adenine phosphoribosyltransferase (C3LTV0; by sequence model)
- Vibrio parahaemolyticus serotype O3:K6 (strain RIMD 2210633): apt, Adenine phosphoribosyltransferase (Q87MQ1; by sequence model)
- Vibrio vulnificus (strain CMCP6): apt, Adenine phosphoribosyltransferase (Q8DB25; by sequence model)
- Vibrio vulnificus (strain YJ016): apt, Adenine phosphoribosyltransferase (Q7MIV1; by sequence model)
- Wolinella succinogenes (strain ATCC 29543 / DSM 1740 / CCUG 13145 / JCM 31913 / LMG 7466 / NCTC 11488 / FDC 602W) (Vibrio succinogenes): apt, Adenine phosphoribosyltransferase (Q7M8W8; by sequence model)
- Xanthomonas campestris pv. campestris (strain 8004): apt, Adenine phosphoribosyltransferase (Q4UVM8; by sequence model)
- Xanthomonas campestris pv. campestris (strain ATCC 33913 / DSM 3586 / NCPPB 528 / LMG 568 / P 25): apt, Adenine phosphoribosyltransferase (Q8P8F9; by sequence model)
- Xanthomonas campestris pv. campestris (strain B100): apt, Adenine phosphoribosyltransferase (B0RS13; by sequence model)
- Xanthomonas citri pv. citri (strain 306): apt, Adenine phosphoribosyltransferase (Q8PJY6; by sequence model)
- Xanthomonas euvesicatoria pv. vesicatoria (strain 85-10) (Xanthomonas campestris pv. vesicatoria): apt, Adenine phosphoribosyltransferase (Q3BSE4; by sequence model)
- Xanthomonas oryzae pv. oryzae (strain KACC10331 / KXO85): apt, Adenine phosphoribosyltransferase (Q5GZA0; by sequence model)
- Xanthomonas oryzae pv. oryzae (strain MAFF 311018): apt, Adenine phosphoribosyltransferase (Q2P2B0; by sequence model)
- Xanthomonas oryzae pv. oryzae (strain PXO99A): apt, Adenine phosphoribosyltransferase (B2SHR3; by sequence model)
- Yarrowia lipolytica (strain CLIB 122 / E 150) (Yeast) (Candida lipolytica): APT1, Adenine phosphoribosyltransferase (Q6CA53)
- Yersinia enterocolitica serotype O:8 / biotype 1B (strain NCTC 13174 / 8081): apt, Adenine phosphoribosyltransferase (A1JNC2; by sequence model)
- Yersinia pestis: apt, Adenine phosphoribosyltransferase (Q8ZC94; by sequence model)
- Yersinia pestis (strain Pestoides F): apt, Adenine phosphoribosyltransferase (A4TPB0; by sequence model)
- Yersinia pestis bv. Antiqua (strain Angola): apt, Adenine phosphoribosyltransferase (A9R0Q1; by sequence model)
- Yersinia pestis bv. Antiqua (strain Antiqua): apt, Adenine phosphoribosyltransferase (Q1C4P3; by sequence model)
- Yersinia pestis bv. Antiqua (strain Nepal516): apt, Adenine phosphoribosyltransferase (Q1CL33; by sequence model)
- Yersinia pseudotuberculosis serotype I (strain IP32953): apt, Adenine phosphoribosyltransferase (Q66DQ2; by sequence model)
- Yersinia pseudotuberculosis serotype IB (strain PB1/+): apt, Adenine phosphoribosyltransferase (B2K6Z1; by sequence model)
- Yersinia pseudotuberculosis serotype O:1b (strain IP 31758): apt, Adenine phosphoribosyltransferase (A7FL92; by sequence model)
- Yersinia pseudotuberculosis serotype O:3 (strain YPIII): apt, Adenine phosphoribosyltransferase (B1JHN6; by sequence model)

Literature: PMID:18399692, PMID:11535055, PMID:12171924, PMID:29694705, PMID:31160323
